Organism: Wigglesworthia glossinidia brevipalpis

Sub-pathway: UDP-4-deoxy-4-formamido-beta-L-arabinose from UDP-alpha-D-glucuronate
Step 1 of 3: Bifunctional polymyxin resistance protein ArnA, gene arnA (WIGBR1600), UniProt Q8D341, EC 2.1.2.13, 1.1.1.305
  UDP-alpha-D-glucuronate + NAD(+) = UDP-beta-L-threo-pentopyranos-4-ulose + CO2 + NADH [RHEA:24702]
  UDP-4-amino-4-deoxy-beta-L-arabinose + (6R)-10-formyltetrahydrofolate = UDP-4-deoxy-4-formamido-beta-L-arabinose + (6S)-5,6,7,8-tetrahydrofolate + H(+) [RHEA:24706]
  Function: Bifunctional enzyme that catalyzes the oxidative decarboxylation of UDP-glucuronic acid (UDP-GlcUA) to UDP-4-keto-arabinose (UDP-Ara4O) and the addition of a formyl group to UDP-4-amino-4-deoxy-L-arabinose (UDP-L-Ara4N) to form UDP-L-4-formamido-arabinose (UDP-L-Ara4FN). The modified arabinose is attached to lipid A and is required for resistance to polymyxin and cationic antimicrobial peptides.
  Evidence for the pathway: by sequence model
Step 3 of 3: Bifunctional polymyxin resistance protein ArnA, gene arnA (WIGBR1600), UniProt Q8D341, EC 2.1.2.13, 1.1.1.305
  UDP-alpha-D-glucuronate + NAD(+) = UDP-beta-L-threo-pentopyranos-4-ulose + CO2 + NADH [RHEA:24702]
  UDP-4-amino-4-deoxy-beta-L-arabinose + (6R)-10-formyltetrahydrofolate = UDP-4-deoxy-4-formamido-beta-L-arabinose + (6S)-5,6,7,8-tetrahydrofolate + H(+) [RHEA:24706]
  Evidence for the pathway: by sequence model

Pathway: UDP-4-deoxy-4-formamido-beta-L-arabinose biosynthesis (nucleotide-sugar biosynthesis) in Wigglesworthia glossinidia brevipalpis.
